Possible Homo sapiens genes, matched automatically to the figure's text: TNF, PSD2, PLEK, THSD4, CD14, MT-CO2

Caption: Pathway affected commonly in liver metastases irrespective of cancer types. A) Ingenuity pathway analyses integrate at least one high impact and/or moderate impact Cancer Census and COSMIC mutation from each of the liver metastasis into TNF and TGFβ signaling networks. Mutated genes are shown in grey. PRDM1 and ARID1B are mutated in breast cancer liver metastasis, whereas CEP89 is mutated in liver metastasis of spindle cell carcinoma, melanoma, and colon cancer. B) Four out of five liver metastases showed deregulated MIF-Glucocorticoid pathway. The commonly mutated cPLA2 gene is indicated in pink.
Paper: A system for detecting high impact-low frequency mutations in primary tumors and metastases. Manjushree Anjanappa, et al. Oncogene. ;37(2):185-196. PMC5764779, F4
Pathway figure: Pathway affected commonly in liver metastases irrespective of cancer types
